# SNRPE
Organism: Homo sapiens
Identifier: P62304
Protein name: Small nuclear ribonucleoprotein E

Regulation collected from pathway and interaction resources:
1. HRAS (GTPase HRas) activates SNRPE [BioGRID, HINT, Wang; PMID 8617731, 9154803]
2. Signalling regulators without a cited paper, each activates SNRPE: AAAS, ARAF, NUP153, NUP155, NUP188, NUP205, NUP210, NUP214, NUP35, NUP42, NUP43, NUP50, NUP85, NUP88, NUP93, NUP98, POM121, RAE1, RANBP2, SEH1L, SRSF2, TPR, U2AF1, U2AF2 [Wang]
3. AR (Androgen receptor) regulates transcription of SNRPE [HTRIdb; PMID 20610535]
4. Binding partners, no direction known: DDX20 [HINT, HPRD, SPIKE; PMID 10601333, 33961781, 16189514]; GEMIN2 [HINT, Lit-BM-17; PMID 18984161, 21816274, 31799625, 33961781]; GEMIN5 [HINT, HPRD, IntAct, SPIKE; PMID 11714716, 33961781, 17145710]; GEMIN6 [DIP, HINT, HPRD, IntAct, SPIKE; PMID 15939020, 11748230, 33961781, 16189514]; GEMIN7 [HINT, HPRD; PMID 12065586, 33961781]; LSM2 [HINT, HPRD, IntAct, Lit-BM-17, SPIKE; PMID 33961781, 14667819, 15231747, 16189514]; LSM3 [HINT, HPRD, SPIKE; PMID 33961781, 15231747, 16189514]; LSM4 [HINT, HPRD, SPIKE; PMID 33961781, 15231747, 16189514]; LSM5 [HINT, HPRD, HuRI, IntAct, SPIKE; PMID 33961781, 34133714, 15231747, 32296183, 16189514]; SF3A2 [IntAct, SPIKE; PMID 17332742]; SMN1 [HINT, HPRD, SPIKE; PMID 10556282, 21816274, 33961781, 9323129]; SNRNP70 [HINT, Wang; PMID 25555158, 26828962, 30975767, 33446560, 33961781, 38196034, 38778104]; SNRPA [HINT, Wang; PMID 33961781, 35271311]; SNRPB [HINT, Wang; PMID 19325628, 33961781, 35271311]; SNRPB2 [HINT, Wang; PMID 33961781, 35271311]; SNRPC [HINT, Wang; PMID 33961781, 35271311]; SNRPD2 [HINT, Lit-BM-17, Wang; PMID 21816274, 23333303, 33961781, 35271311, 9417867, 18984161]; SNRPD3 [HINT, HPRD, Wang; PMID 21516107, 25555158, 28502770, 29301961, 30705154, 30975767, 32029631, 33446560, 33961781, 35705093, 38196034, 38778104, 9417867]; SNRPE [HINT, HPRD; PMID 21516107, 23333303, 25555158, 9417867]; SNRPF [HINT, HPRD, HuRI, IntAct, Lit-BM-17, SPIKE, Wang; PMID 11226169, 18984161, 19325628, 21113136, 21516107, 21816274, 23333303, 25555158, 26912367, 28076346, 28502770, 28781166, 29301961, 29360106, 29361316, 30315277, 30705154, 30728453, 30975767, 31799625, 32029631, 32494006, 33007253, 33243851, 33446560, 33509932, 33961781, 34133714, 35271311, 35705093, 36797247, 36867703, 37165190, 38196034, 38467876, 38467877, 38484052, 38658629, 38778104, 9417867, 22365833, 32296183]; SNRPG [HINT, HPRD, HuRI, IntAct, Lit-BM-17, SPIKE, Wang; PMID 11226169, 18984161, 19325628, 21113136, 21516107, 21816274, 23333303, 25555158, 26912367, 28076346, 28502770, 28781166, 29301961, 29360106, 29361316, 30315277, 30705154, 30728453, 30975767, 31799625, 32029631, 32494006, 33007253, 33243851, 33446560, 33509932, 33961781, 35705093, 36797247, 36867703, 37165190, 38196034, 38467876, 38467877, 38484052, 38658629, 38778104, 9417867, 30021884, 32296183, 16189514]; STRAP [HPRD, SPIKE; PMID 15848170]

Intercellular roles and location: intracellular